Organism: Bos taurus
Type: enzyme
General function: Involved in ATP binding

Associated metabolites:
ADP

Protein: Serum/glucocorticoid regulated kinase 2 (gene SGK2, UniProt Q0VD39, BMDBP01157)